Caption: Summary of NAD+ metabolism. NAD+ can be synthesised from Trp through the de novo biosynthesis pathway in the liver and kidneys. Nicotinic acid (more commonly known as vitamin B3) enters the NAD+ pool through the Preiss–Handler pathway, whereas nicotinamide, nicotinamide riboside and NMN (re-)enter the NAD+ pool through the salvage pathway. NAD+ is consumed by SIRTs, CD38, and PARP enzymes, producing nicotinamide, which enters the pool of NAD+ precursors for resynthesis into NAD+. Dashed arrow, movement of NAD+ within the NAD+ pool. NA, nicotinic acid; NAAD, nicotinic acid adenine dinucleotide; NAM, nicotinamide; NR, nicotinamide riboside. This figure is available as part of a downloadable slideset
Paper: NAD+ metabolism as a target for metabolic health: have we found the silver bullet?. Niels J. Connell, et al. Diabetologia. 2019;62(6):888-899. PMC6509089, Fig. 1
Pathway figure: Summary of NAD+ metabolism
